Organisms with evidence: Arabidopsis thaliana col, Cucurbita maxima, Oryza sativa, Oryza sativa Japonica Group, Pisum sativum, Triticum aestivum
Source: MetaCyc

Steps:
1. gibberellin A12 + a reduced [NADPH-hemoprotein reductase] + oxygen => gibberellin A53 + an oxidized [NADPH-hemoprotein reductase] + H2O (EC 1.14.14.-)
   enzyme: gibberellin C13 oxidase [Oryza sativa], encoded by CYP714B1 (Os07g0681300), CYP714B2
   enzyme: gibberellin C13 oxidase, gene not recorded
2. gibberellin A53 + oxygen + 2-oxoglutarate => gibberellin44 (open lactone form) + CO2 + succinate (EC 1.14.11.-)
   enzyme: (gibberellin-53), 2-oxoglutarate:oxygen oxidoreductase [Triticum aestivum], encoded by GA20ox1D (O04705)
   enzyme: (gibberellin-53), 2-oxoglutarate:oxygen oxidoreductase [Cucurbita maxima], encoded by GA20ox (Q39541), GA20ox2 (O23762)
   enzyme: (gibberellin-53), 2-oxoglutarate:oxygen oxidoreductase [Oryza sativa], encoded by SD1 (Os01g0883800)
   enzyme: (gibberellin-53), 2-oxoglutarate:oxygen oxidoreductase [Arabidopsis thaliana], encoded by GA20ox3 (At5g07200)
   enzyme: (gibberellin-53), 2-oxoglutarate:oxygen oxidoreductase [Pisum sativum], encoded by GA20ox (O04277)
3. gibberellin44 (open lactone form) + 2-oxoglutarate + oxygen => gibberellin A19 + succinate + CO2 + H2O (EC 1.14.11.12)
   enzyme: gibberellin A44 oxidase [Cucurbita maxima], encoded by GA20ox (Q39541)
   enzyme: (gibberellin-44), 2-oxoglutarate:oxygen oxidoreductase [Pisum sativum], encoded by GA20ox (O04277)
   enzyme: (gibberellin-44), 2-oxoglutarate:oxygen oxidoreductase [Cucurbita maxima], encoded by GA20ox2 (O23762)
   enzyme: (gibberellin-44), 2-oxoglutarate:oxygen oxidoreductase [Triticum aestivum], encoded by GA20ox1D (O04705)
   enzyme: (gibberellin-44), 2-oxoglutarate:oxygen oxidoreductase [Oryza sativa], encoded by SD1 (Os01g0883800)
4. gibberellin A19 + oxygen + 2-oxoglutarate => H+ + gibberellin A20 + 2 CO2 + succinate (EC 1.14.11.-)
   enzyme: (gibberellin-19), 2-oxoglutarate:oxygen oxidoreductase [Oryza sativa], encoded by SD1 (Os01g0883800)
   enzyme: (gibberellin-19), 2-oxoglutarate:oxygen oxidoreductase [Triticum aestivum], encoded by GA20ox1D (O04705)
   enzyme: (gibberellin-19), 2-oxoglutarate:oxygen oxidoreductase [Pisum sativum], encoded by GA20ox (O04277)
   enzyme: (gibberellin-19), 2-oxoglutarate:oxygen oxidoreductase [Cucurbita maxima], encoded by GA20ox2 (O23762)
5. gibberellin A20 + 2-oxoglutarate + oxygen => gibberellin A1 + succinate + CO2 (EC 1.14.11.15)
   enzyme: (gibberellin-20),2-oxoglutarate:oxygen oxidoreductase (3β-hydroxylating) [Spinacia oleracea], encoded by GA3ox1 (Q8GSN7)
   enzyme: (gibberellin-20),2-oxoglutarate:oxygen oxidoreductase (3β-hydroxylating) [Arabidopsis thaliana], encoded by GA3ox1 (At1g15550), GA3ox2 (At1g80340)
   enzyme: gibberellin 3-oxidase [Arabidopsis thaliana], encoded by GA3ox4 (At1g80330)
   enzyme: GA20 3β-dioxygenase [Oryza sativa], encoded by GA3ox1 (Q94IE3)
   enzyme: (gibberellin-20),2-oxoglutarate:oxygen oxidoreductase (3β-hydroxylating) [Triticum aestivum], encoded by GA3ox2-1 (Q3I411)
   enzyme: (gibberellin-20),2-oxoglutarate:oxygen oxidoreductase (3β-hydroxylating) [Phaseolus coccineus], encoded by GA3ox1 (Q4A3R2)
6. gibberellin A19 + oxygen + 2-oxoglutarate => H+ + gibberellin A17 + succinate + CO2 (EC 1.14.11.-)
   enzyme: (gibberellin-19), 2-oxoglutarate:oxygen oxidoreductase [Cucurbita maxima], encoded by GA20ox (Q39541)
   follows step 3
7. H+ + gibberellin44 (open lactone form) + 2-oxoglutarate + oxygen => gibberellin A38 + succinate + CO2 + H2O (EC 1.14.20.-)
   enzyme: GA38 3β-hydroxylase [Triticum aestivum], encoded by GA3ox2-1 (Q3I411)
   enzyme: GA38 3β-hydroxylase [Oryza sativa], encoded by GA3ox1 (Q94IE3)
   enzyme: (gibberellin-44),2-oxoglutarate:oxygen oxidoreductase (3β-hydroxylating) [Arabidopsis thaliana], encoded by GA3ox1 (At1g15550)
   follows step 2

Genes (11): CYP714B1, CYP714B2, GA20ox1D, GA20ox, SD1, GA20ox3, GA20ox2, GA3ox1, GA3ox2, GA3ox4, GA3ox2-1

This is the pathway gibberellin biosynthesis III (early C-13 hydroxylation)

Identifier: PWY-5035
Pathway class: Gibberellin biosynthesis
Part of: superpathway of gibberellin biosynthesis
Linked pathways: gibberellin A12 -> gibberellin A12 biosynthesis
Expected taxonomic range: Tracheophyta; Marchantiophyta
References: PMID 10557253, 9154988, 12475622, 11117879, 11986764, 5638147, 7630935, 18930434

Summary:
General Background

At the time of this review, 136 fully characterized gibberellins (starting with GA1 [PMID 5638147]) have been identified in more than a hundred vascular plant species, seven bacteria and seven fungi [PMID 11986764]. Of these gibberellins only a few have biological activity. Many of the GAs identified early in the history of the discovery of these hormones are the ones which possess the highest biological activity. These include GA1, GA3, GA4, GA5, GA6 and GA7. GA1 is the most active GA for stem elongation in Zea mays and Pisum sativum, while GA4 is the most active GA in Cucurbitaceae and in Arabidopsis thaliana. GA3 (gibberellic acid), on the other hand, has been identified in more than 40 plants and is the major GA in the fungus Fusarium fujikuroi. GA3 is used commercially to promote seed germination, stem elongation and fruit growth. In Lolium, GA5 and GA6 have been shown to enhance flowering, whilst GA1 and GA4 enhanced stem elongation [PMID 12475622].

Gibberellins are diterpenes which, in higher plants, are synthesized in the plastids from glyceraldehyde-3-phosphate and pyruvate via the isopentenyl diphosphate (IPP). They all have either 19 or 20 carbon units grouped into either four or five ring systems (see gibberellin A12 and gibberellin A9, respectively). The fifth ring is a lactone ring. GAs containing a tetracyclic ent-gibberellane structure ( gibberellin A12) are called C20-GAs, whereas GAs containing a pentacyclic 20-nor-ent-gibberellane structure ( gibberellin A9) are called C19-GAs. C20-GAs do not usually have biological activity but can be metabolized to active C19-GAs (note that not all C19-GAs are bioactive).

Gibberellins are believed to be synthesized in young tissues of the shoot and also the developing seed. It is uncertain whether young root tissues also produce gibberellins. There is also some evidence that leaves may be the source of some biosynthesis.Active gibberellins show many physiological effects, each depending on the type of gibberellin present as well as the species of plant. Some of the physiological processes stimulated by gibberellins are: i) stimulation of stem elongation by stimulating cell division and elongation, ii) stimulation of bolting/flowering in response to long days, iii) interruption of seed dormancy in plants requiring stratification or light to induce germination, iv) stimulation of enzyme production (α-amylases) in germinating cereal grains for mobilization of seed reserves, v) induction of maleness in dioecious flowers (sex expression), vi) parthenocarpic (seedless) fruit development, and vii) delay of senescence in leaves and citrus fruits.

Certain commercial chemicals which are used to stunt growth do so in part because they block the synthesis of gibberellins. Some of these chemicals are phosphon D, AMO-1618, cycocel, ancymidol and paclobutrazol (more inhibitors of GA biosynthesis can be found in [Sponsel04]). During active growth, the plant will maintain gibberellin homeostasis by metabolizing most gibberellins by rapid hydroxylation to inactive conjugates. Active gibberellin A3 is degraded much slower which helps to explain the symptoms observed in the disease bakanae caused by the rice pathogen Fusarium fujikuroi. This pathogen produces large amounts of GA3 which it secretes. Inactive conjugates might be stored or translocated via the phloem and xylem before their release (activation) at the proper time and in the proper tissue.

About This Pathway

GA12, the first true gibberellin is synthesized in plastids (see GA12 biosynthesis). It is then further oxidized in the cytosol to a wide range of gibberellins. Depending on the sequence of hydroxylation at the 3β- and 13-positions, parallel pathways branch from GA12 to the C19-GAs, the number and prevalence of these branch pathways varying from species to species. The presence of the early 13-hydroxylation branch pathway, a pathway originating from GA12 via GA53 and leading to the hydroxylated C19 GA1 has been demonstrated in many species including maize, rice, pea and Arabidopsis thaliana [PMID 10557253, 11117879, 9154988, 7630935]. So far, however, there is no evidence that these gibberellins exist in Bryophyta or green algae [PMID 18930434].

Enzymes: The reactions of this pathway are catalyzed by 2-oxoglutarate-dependent dioxygenases. The first step of this pathway is performed by a gibberellin 13-hydroxylase. This enzyme allows for the conversion of GA12 to GA53. The following enzyme of this pathway, gibberellin 20-oxidase, catalyzes the removal of C-20, thereby forming the C19-skeleton in GA20. This enzyme performs the sequential oxidation of C-20 to the alcohol and aldehyde, followed by the removal of the C atom through formation of the 4, 10-lactone ring. The alcohol intermediate (GA44) must be in its open lactone form (free alcohol) to be catalyzed by the enzyme. It is however extracted from plants in its closed δ-lactone form ( gibberellin A44 (closed lactone form)) which is no longer oxidized by GA20-oxidases. Although it is not certain whether this form occurs naturally in planta or is an artifact of the extraction procedure, it is interesting to note that spinach cell-free extracts contain an enzyme able to catalyze the conversion of the δ-lactone form to its free alcohol form [Ward97]. Additional oxidation reactions leading to the formation of growth-active GAs such as GA1 are performed by gibberellin 3-oxidases which, depending on the species, are varyingly regiospecific [Sponsel04].
